# H2O + Trehalose 6-phosphate <=> D-Glucose + D-Glucose 6-phosphate
KEGG reaction R06113

Equation:
H2O + Trehalose 6-phosphate <=> D-Glucose + D-Glucose 6-phosphate

Compounds:
- H2O (C00001, H2O)
- D-Glucose (C00031, C6H12O6)
- D-Glucose 6-phosphate (C00092, C6H13O9P)

Enzymes:
- maltose-6'-phosphate glucosidase (EC 3.2.1.122)
- alpha,alpha-phosphotrehalase (EC 3.2.1.93)

Orthologs:
- trehalose-6-phosphate hydrolase (treC, K01226): E. coli treC
- maltose-6'-phosphate glucosidase (glvA, K01232)

Comment:
- Same as: R00837
